Organism: Ascochyta rabiei AR628
Core enzymes: HR-PKS

Genes, in cluster order
- sol1 (ALC79552.1): polyketide synthase Sol1
- sol2 (AIU56806.1): methyltransferase Sol2
- sol3 (AIU56802.1): short-chain dehydrogenase/reductase Sol3
- sol4 (AIU56803.1): transcription factor Sol4
- sol5 (AIU56804.1): FAD-linked oxidoreductase Sol5
- sol6 (AIU56805.1): cytochrome P450 monooxygenase Sol6

References: PMID 26342019, doi:10.1128/EC.00084-15

The cluster makes solanapyrone (FunBGCs FBGC00094).